FCN2: pathway-derived functional interactions
Reactome functional interaction network. Organism: Homo sapiens.

FCN2 acts on [catalysis] C2, C4A, C4B.
FCN2 is functionally linked, without direction, to [same complex] MASP1, MASP2.